# cilostamide
Type: synthetic organic

Targets:
- phosphodiesterase 3A [PDE3A] (inhibitor, inhibition, selective; pIC50 7.5; human; PMID 10644042)
- phosphodiesterase 3B [PDE3B] (inhibitor, inhibition, selective; pIC50 7.3; human; PMID 10644042)